NFE2L2 regulating anti-oxidant/detoxification enzymes

Organism: Homo sapiens
Source: Reactome R-HSA-9818027

Subpathway representing cytoprotective genes regulated by NFE2L2 (NRF2). NFE2L2 is well-studied for its role in oxidative stress where it gets activated by ROS and then induces a plethora of gene expression regulation the oxidative damage. It induces genes/enzymes that regulate the phase 2 detoxification system (eg. GSTs and Glutathione system), ROS scavenging (SODs,PRDX1 ) and cytoprotection (HO1) by regulating inflammation and tissue damage (Tonelli et al, 2018; Shaw et al, 2020)
PMID: 28899199, 31549397

Parent pathway: Nuclear events mediated by NFE2L2

Steps, following the curated links (steps without a link are placed after those that make their inputs):

1. NFE2L2 binds the SRXN1 gene
Inputs: SRXN1 gene + p-NFE2L2
Outputs: SRXN1 gene:p-NFE2L2
Location: nucleoplasm
NFE2L2 binds its cognate anti-oxidant response element (ARE) in the promoter of the SRXN1 gene as assessed by ChIP to upregulate its expression (Malhotra et al, 2010; Macleod et al, 2009; Wu et al, 2011). SRXN1 contributes to the oxidative stress response by reducing cysteine-sulfinic acid bonds in members of the PRDX family after oxidative challenge (Chang et al, 2004; Woo et al, 2005).
Where:
  p-NFE2L2 = any of p-S,T-NFE2L2, p-S40-NFE2L2
  p-S,T-NFE2L2: with O-phospho-L-serine, O-phospho-L-threonine
  p-S40-NFE2L2: with O-phospho-L-serine at 40
  SRXN1 gene:p-NFE2L2 = complex of SRXN1 gene, p-NFE2L2
PMID: 19608619, 21775727, 15590625, 15448164, 20460467
Follows, from another pathway: NRF2 translocates into nucleus (in KEAP1-NFE2L2 pathway)
Next: step 2

2. NFE2L2-dependent SRXN1 gene expression
Inputs: SRXN1 gene [nucleoplasm]
Outputs: SRXN1 [endoplasmic reticulum membrane]
Positive regulators: SRXN1 gene:p-NFE2L2 [nucleoplasm] (active unit: p-NFE2L2)
The SRXN1 gene encodes sulfiredoxin 1, which contributes to the oxidative stress response by reducing cysteine-sulfinic bonds within PRDX1 after exposure to oxidants (Chang et al, 2004; Woo et al, 2005). SRXN1 gene expression is regulated in part by the KEAP1-NFE2L2 pathway; NFE2L2 binds to the SRXN1 promoter as assessed by ChIP to upregulate mRNA and protein levels in response to oxidative challenges (Macleod et al, 2009; Wu et al, 2011; Malhotra et al, 2010; reviewed in Baird and Yamamoto, 2020).
PMID: 15590625, 19608619, 21775727, 32284348, 15448164, 20460467
Next: step 3

3. SRXN1 reduces hyperoxidized PRDX1 dimer
Inputs: HOOS-C52-PRDX1 dimer + ATP
Outputs: PRDX1 dimer + ADP + PPi + H+
Location: cytosol
Catalysed by: SRXN1 [endoplasmic reticulum membrane], sulfiredoxin activity (active unit: SRXN1) (EC 1.8.98.2)
SRXN1 is a sulfiredoxin protein that reduces hyperoxidized members of the PRDX family in response to H2O2. PRDX dimers respond to the oxidative challenge of intracellular H2O2 through the two-step formation of an internal disulphide bond during the process of H2O2 reduction. This disulphide bond can be reduced by thioredoxin (TRX), regenerating the catalytically active PRDX dimer.
In some instances, the second step in this pathway is replaced by the hyperoxidation of the PRDX dimer to sulfinic acid, which is not reduceable by TRX. While this was previously thought to be irreversible, SRXN1 has been shown to reduce sulfinic acid in some PRDX family members, restoring the enzymatic activity (Chang et al, 2004; Woo et al, 2005).
Where:
  HOOS-C52-PRDX1 dimer = complex of PRDX1, HOOS-C52-PRDX1
  HOOS-C52-PRDX1: with L-cysteine sulfinic acid at 52
  PRDX1 dimer = complex of 2 PRDX1
PMID: 15590625, 15448164

4. NFE2L2 binds the PRDX1 promoter
Inputs: PRDX1 gene + p-NFE2L2
Outputs: PRDX1 gene:p-NFE2L2
Location: nucleoplasm
NFE2L2 binds to its consensus sequence in the promoter of the PRDX1 gene to stimulate expression downstream of hypoxia, antioxidant and electrophilic stressors (Ishii et al, 2000; Kwak et al, 2003; Kim et al, 2007; reviewed in Baird and Yamamoto, 2020). PRDX1 protein contributes to stress response through the reduction of hydrogen peroxide and other substrates (reviewed in Ding et al, 2017; Ledgerwood et al, 2017).
Where:
  PRDX1 gene:p-NFE2L2 = complex of PRDX1 gene, p-NFE2L2
PMID: 10821856, 12506115, 27653015, 17234762, 27756681, 32284348
Follows, from another pathway: NRF2 translocates into nucleus (in KEAP1-NFE2L2 pathway)
Next: step 5

5. NFE2L2-dependent PRDX1 gene expression
Inputs: PRDX1 gene [nucleoplasm]
Outputs: PRDX1 dimer [cytosol]
Positive regulators: PRDX1 gene:p-NFE2L2 [nucleoplasm] (active unit: p-NFE2L2)
PRDX1 encodes a thiol-specific peroxidase that contributes to cytoprotection by reducing hydrogen peroxide and other hydroperoxides to water and alcohols (reviewed in Ding et al, 2017; Ledgerwood et al, 2017). PRDX1 expression is stimulated downstream of the NFE2L2-KEAP1 pathway in response to oxidative and electrophilic stressors (Ishii et al, 2000; Kwak et al, 2003). Consistent with this, NFE2L2 binds to its cognate element in the PRDX1 promoter as assessed by electrophoretic mobility shift (EMSA) assay and chromatin immunoprecipitation (ChIP) in response to hypoxia (Kim et al, 2007; reviewed in Baird and Yamamoto, 2020).
PMID: 27653015, 10821856, 12506115, 17234762, 27756681, 32284348
Next: step 6

6. PRDX1 overoxidizes
Inputs: PRDX1 dimer + 2 H2O2
Outputs: HOOS-C52-PRDX1 dimer + H2O
Location: cytosol
Catalysed by: PRDX1 dimer, peroxidase activity (active unit: PRDX1) (EC 1.11.1.7)
The activity of eukaryotic PRDX1 gradually decreases with time, which is due to the overoxidation of the catalytic cysteine C52. Normally, oxidized cysteine C52-SOH is generated as a catalytic intermediate, which is subsequently reduced by thioredoxin. Occasionally, further oxidation happens, generating C52-SOOH , where the catalytic cysteine is converted to cysteine-sulfinic acid. This over-oxidation cannot be reversed by thioredoxin (Yang et al. 2002, Budanov et al. 2004). Bacterial peroxiredoxin AhpC does not undergo over-oxidation due to structural difference (Wood et al. 2003).
PMID: 15105503, 12161445, 12714747
Follows, from another pathway: Regeneration of active (reduced) Thioredoxin (in Interconversion of nucleotide di- and triphosphates); PRDX1,2,5 catalyze TXN reduced + H2O2 => TXN oxidized + 2H2O (in Detoxification of Reactive Oxygen Species)
Leads on, in another pathway, to: Sestrins bind overoxidized PRDX1 (in TP53 Regulates Metabolic Genes)

7. AcK-NFE2L2 binds the TXN gene
Inputs: Thioredoxin gene (TXN) + MAFK + p-AcK-NFE2L2:CREBBP, EP300
Outputs: TXN gene:p-AcK-NFE2L2:CREBBP,EP300:MAFK
Location: nucleoplasm
NFE2L2 regulates the expression of TXN (Thioredoxin) by binding to ARE element present on TXN promoter confirmed through ChIP and EMSA assay in K562 cells (Hawkes et al, 2014; Tanito et al, 2005; Kim et al, 2001).
Where:
  p-AcK-NFE2L2:CREBBP, EP300 = complex of p-AcK-NFE2L2, CBP/p300
  p-AcK-NFE2L2 = any of p-S,T-18 AcK-NFE2L2, p-S40-18 AcK-NFE2L2
  p-S,T-18 AcK-NFE2L2: with O-phospho-L-serine, O-phospho-L-threonine, N6-acetyl-L-lysine at 438, N6-acetyl-L-lysine at 443, N6-acetyl-L-lysine at 445, N6-acetyl-L-lysine at 462, N6-acetyl-L-lysine at 472, N6-acetyl-L-lysine at 487, N6-acetyl-L-lysine at 506, N6-acetyl-L-lysine at 508, N6-acetyl-L-lysine at 516, N6-acetyl-L-lysine at 518, N6-acetyl-L-lysine at 533, N6-acetyl-L-lysine at 536, N6-acetyl-L-lysine at 538, N6-acetyl-L-lysine at 541, N6-acetyl-L-lysine at 543, N6-acetyl-L-lysine at 548, N6-acetyl-L-lysine at 554, N6-acetyl-L-lysine at 555
  p-S40-18 AcK-NFE2L2: with O-phospho-L-serine at 40, N6-acetyl-L-lysine at 438, N6-acetyl-L-lysine at 443, N6-acetyl-L-lysine at 445, N6-acetyl-L-lysine at 462, N6-acetyl-L-lysine at 472, N6-acetyl-L-lysine at 487, N6-acetyl-L-lysine at 506, N6-acetyl-L-lysine at 508, N6-acetyl-L-lysine at 516, N6-acetyl-L-lysine at 518, N6-acetyl-L-lysine at 533, N6-acetyl-L-lysine at 536, N6-acetyl-L-lysine at 538, N6-acetyl-L-lysine at 541, N6-acetyl-L-lysine at 543, N6-acetyl-L-lysine at 548, N6-acetyl-L-lysine at 554, N6-acetyl-L-lysine at 555
  CBP/p300 = any of CREBBP, EP300
  TXN gene:p-AcK-NFE2L2:CREBBP,EP300:MAFK = complex of Thioredoxin gene (TXN), MAFK, p-AcK-NFE2L2:CREBBP, EP300
PMID: 24041992, 15728556
Follows, from another pathway: CREBBP, EP300 acetylates NFE2L2 (in Nuclear events mediated by NFE2L2)

8. NFE2L2 dependent TXN expression
Inputs: Thioredoxin gene (TXN) [nucleoplasm]
Outputs: TXN [cytosol]
Positive regulators: TXN gene:p-AcK-NFE2L2:CREBBP,EP300:MAFK [nucleoplasm] (active unit: p-AcK-NFE2L2:CREBBP, EP300)
NFE2L2 regulates the expression of TXN (Thioredoxin) by binding to ARE element present on TXN promoter and regulating anti-oxidant response (Hawkes et al, 2014; Tanito et al, 2005; Kim et al, 2001).
PMID: 24041992, 15728556

9. AcK-NFE2L2 binds the TXNRD1 promoter
Inputs: TXNRD1 gene + p-AcK-NFE2L2:CREBBP, EP300
Outputs: TXNRD1 gene:p-AcK-NFE2L2
Location: nucleoplasm
TXNRD1 expression is regulated downstream of the KEAP1-NFE2L2 pathway in response to oxidative and electrophilic stress (Kwak et al, 2003; Kim et al, 2001; Malhotra et al, 2010; reviewed in Baird and Yamamoto, 2020). NFE2L2 binds the antioxidant response element (ARE) as assessed by ChIP in mouse studies. Expression of TXNRD1 is significantly upregulated in the absence of KEAP1, marking it as an inducible NFE2L2 target gene (Malhotra et al, 2010). Binding and transcriptional activation by NFE2L2 at the TXNRD1 promoter is enhanced by CREBBP- or EP300-mediated acetylation of NFE2L2 at 18 residues in the N-terminal Neh1 domain (Sun et al, 2009).
Where:
  TXNRD1 gene:p-AcK-NFE2L2 = complex of TXNRD1 gene, p-AcK-NFE2L2:CREBBP, EP300
PMID: 12506115, 17234762, 32284348, 19273602, 20460467
Follows, from another pathway: CREBBP, EP300 acetylates NFE2L2 (in Nuclear events mediated by NFE2L2)
Next: step 10

10. AcK-NFE2L2-dependent TXNRD1 gene expression
Inputs: TXNRD1 gene [nucleoplasm]
Outputs: TXNRD1 [cytosol]
Positive regulators: TXNRD1 gene:p-AcK-NFE2L2 [nucleoplasm] (active unit: p-NFE2L2)
TXNRD1 gene expression is upregulated in response to oxidative and electrophilic stressors in a way that depends on the KEAP1-NFE2L2 pathway (Kwak et al, 2003; Kim et al, 2001; Malhotra et al, 2010; reviewed in Baird and Yamamoto, 2020).
PMID: 12506115, 17234762, 32284348, 20460467

11. AcK-NFE2L2 binds the GCLM gene
Inputs: GCLM gene + p-AcK-NFE2L2:CREBBP, EP300
Outputs: GCLM gene:p-AcK-NFE2L2:CREBBP, EP300
Location: nucleoplasm
Phosphorylated, acetylated NFE2L2 binds to the antioxidant response element in the promoter of the GCLM gene as assessed by chromatin immunoprecipitation. Acetylation of NFE2L2 increases, but is not essential for, NFE2L2 DNA binding and transcription factor activity at the GCLM promoter (Sun et al, 2009). The GCLM gene encodes the regulatory subunit of glutamate-cysteine ligase, an enzyme responsible for one step in the synthesis of glutathione (reviewed in Lu, 2013). GCLM expression is downstream of the KEAP1-NFE2L2 pathway (Sekhat et al, 2000; McMahon et al, 2001; Thimmulappa et al, 2002; reviewed in Baird and Yamamoto, 2020; Lu, 2013).
Where:
  GCLM gene:p-AcK-NFE2L2:CREBBP, EP300 = complex of GCLM gene, p-AcK-NFE2L2:CREBBP, EP300
PMID: 12234984, 22995213, 11309284, 32284348, 10733945, 19273602
Follows, from another pathway: CREBBP, EP300 acetylates NFE2L2 (in Nuclear events mediated by NFE2L2)
Next: step 12

12. AcK-NFE2L2-dependent GCLM gene expression
Inputs: GCLM gene [nucleoplasm]
Outputs: GCLM [cytosol]
Positive regulators: GCLM gene:p-AcK-NFE2L2:CREBBP, EP300 [nucleoplasm] (active unit: p-AcK-NFE2L2:CREBBP, EP300)
The GCLM gene encodes the regulatory subunit of glutamate-cysteine ligase, an enzyme that ligates glutamate and cysteine as one step in the synthesis of glutathione. Glutathione contributes to the antioxidant response by reducing peroxides, neutralizing and promoting the export of xenobiotic agents and by acting as a redox buffer (reviewed in Lu, 2013). Expression of GCLM is dependent in part on the binding of NFE2L2 to the antioxidant response element (ARE) in the promoter (Sekhar et al, 2000; McMahon et al, 2001; Thimmulappa et al, 2002). Binding and transcription factor activity are enhanced by previous NFE2L2 acetylation mediated by CREBBP or EP300 (Sun et al, 2009).
PMID: 12234984, 22995213, 11309284, 10733945, 19273602

13. NFE2L2 binds the GSTA3 promoter
Inputs: GSTA3 gene + p-NFE2L2
Outputs: GSTA3 gene:p-NFE2L2
Location: nucleoplasm
The gene for GSTA3 encodes glutathione-S-transferase A3, which catalyzes the addition of reduced glutathione onto a range of hydrophobic electrophiles, detoxifying them (reviewed in Baird and Yamamoto, 2020). GSTA3 expression is regulated by the KEAP1:NFE2L2 signaling pathway in response to oxidative and electrophilic stress (Itoh et al, 1997; McMahon et al, 2001). NFE2L2 binds to the antioxidant response element in the GSTA3 promoter to stimulate expression as assessed by ChIP, mRNA and protein levels (Itoh et al, 1997; McMahon et al, 2001; Malhotra et al, 2010).
Where:
  GSTA3 gene:p-NFE2L2 = complex of GSTA3 gene, p-NFE2L2
PMID: 32284348, 11309284, 9240432, 20460467
Follows, from another pathway: NRF2 translocates into nucleus (in KEAP1-NFE2L2 pathway)
Next: step 14

14. NFE2L2-dependent GSTA3 gene expression
Inputs: GSTA3 gene [nucleoplasm]
Outputs: GSTA3 dimer [cytosol]
Positive regulators: GSTA3 gene:p-NFE2L2 [nucleoplasm] (active unit: p-NFE2L2)
GSTA3 is a glutathione-S-transferase that conjugates reduced glutathione to hydrophobic electrophiles. GSTA3 expression is regulated by the KEAP1-NFE2L2 pathway (Itoh et al, 1997; McMahon et al, 2001; Malhotra et al, 2010; reviewed in Baird and Yamamoto, 2020).
Where:
  GSTA3 dimer = complex of 2 GSTA3
PMID: 11309284, 32284348, 9240432, 20460467

15. AcK-NFE2L2 and ATF4 bind the SLC7A11 gene
Inputs: SLC7A11 gene + ATF4 + p-AcK-NFE2L2:CREBBP, EP300
Outputs: SLC7A11 gene:p-AcK-NFE2L2:ATF4
Location: nucleoplasm
SLC7A11 encodes one component of system xc-, a heterodimeric high affinity cystine-glutamate transporter that imports cystine in exchange for glutamate; the other protein component of the heterodimer is SLC3A2 (reviewed in Lewerenz et al, 2013). System xc- contributes to redox balance of the cell by increasing intracellular stores of cysteine, a limiting component in the synthesis of the key antioxidant glutathione (GSH). Depletion of GSH, for instance by inhibition of SLC7A11, causes lipid peroxidation and stimulates ferroptosis, a regulated form of cell death (reiewed in Chen et al, 2021; Kuang et al, 2020; Kajarabille and Latunde-Dada, 2019).
NFE2L2 is a major transcriptional regulator of genes involved in mitigating oxidative stress, and as such effectively acts as a negative regulator of the ferroptosis pathway (reviewed in Baird and Yamamoto, 2020; Kuang et al, 2020; Chen et al, 2021). SLC7A11 expression is upregulated in response to NFE2L2 inducers and has been shown to be a direct downstream target of NFE2L2 and ATF4 (Ye et al, 2014; Ishii et al, 2000; Sasaki et al, 2002; Chen et al, 2017; Dong et al, 2020; reviewed in Kuang et al, 2020; Kajarabille and Latunde-Dada, 2019). CREBBP also co-immunoprecipitates with NFE2L2 at the SLC7A11, and CREBBP-dependent acetylation of NFE2L2 is required for promoter binding and transcriptional activation (Chen et al, 2017; Sun et al, 2009). The acetylation activity of CREBBP is inhibited by interaction between p14ARF and NFE2L2 at the SLC7A11 promoter (Chen et al, 2017).
Where:
  SLC7A11 gene:p-AcK-NFE2L2:ATF4 = complex of SLC7A11 gene, ATF4, p-AcK-NFE2L2:CREBBP, EP300
PMID: 33462411, 10821856, 31597407, 25002527, 32601262, 12235164, 32284348, 22667998, 28985506, 33043019
Follows, from another pathway: CREBBP, EP300 acetylates NFE2L2 (in Nuclear events mediated by NFE2L2)
Next: step 16

16. AcK-NFE2L2-dependent SLC7A11 expression
Inputs: SLC7A11 gene [nucleoplasm]
Outputs: SLC7A11 [plasma membrane]
Positive regulators: SLC7A11 gene:p-AcK-NFE2L2:ATF4 [nucleoplasm] (active unit: ATF4, p-AcK-NFE2L2:CREBBP, EP300)
SLC7A11 encodes one component of system xc-, a heterodimeric high affinity cystine-glutamate transporter that imports cystine in exchange for glutamate; the other protein component of the heterodimer is SLC3A2 (reviewed in Lewerenz et al, 2013). System xc- contributes to redox balance of the cell by increasing intracellular stores of cysteine, a limiting component in the synthesis of the key antioxidant glutathione (GSH). Depletion of GSH, for instance by inhibition of SLC7A11, causes lipid peroxidation and stimulates ferroptosis, a regulated form of cell death (reiewed in Chen et al, 2021; Kuang et al, 2020; Kajarabille and Latunde-Dada, 2019).
Expression of SLC7A11 is regulated downstream of the KEAP1:NFE2L2 pathway in response to oxidative stress. NFE2L2 and SLC7A11 are therefore both negative regulators of ferroptosis (Ye et al, 2014; Ishii et al, 2000; Sasaki et al, 2002; Chen et al, 2017; Dong et al, 2020; reviewed in Baird and Yamamoto, 2020; Kuang et al, 2020; Chen et al, 2021).
PMID: 33462411, 10821856, 31597407, 25002527, 32601262, 12235164, 32284348, 22667998, 28985506, 33043019

17. AcK-NFE2L2 binds the GCLC gene
Inputs: GCLC gene + p-AcK-NFE2L2:CREBBP, EP300
Outputs: GCLC gene:p-AcK-NFE2L2:CREBBP, EP300
Location: nucleoplasm
The GCLC gene encodes the catalytic heavy chain subunit of glutamine cysteine ligase. This enzyme contributes to the antioxidant response by synthesizing glutathione from glutamate and cysteine, and is a target gene of the KEAP1:NFE2L2 pathway (Sekhar et al, 2000; McMahon et al, 2001; Thimmulappa et al, 2002). Acetylation of NFE2L2 by CREBBP or EP300 increases the DNA-binding and transcription factor binding activity of NFE2L2 at the GCLC promoter (Sun et al, 2009).
Where:
  GCLC gene:p-AcK-NFE2L2:CREBBP, EP300 = complex of GCLC gene, p-AcK-NFE2L2:CREBBP, EP300
PMID: 12234984, 11309284, 10733945, 19273602
Follows, from another pathway: CREBBP, EP300 acetylates NFE2L2 (in Nuclear events mediated by NFE2L2)
Next: step 18

18. AcK-NFE2L2-dependent GCLC gene expression
Inputs: GCLC gene [nucleoplasm]
Outputs: GCLC [cytosol]
Positive regulators: GCLC gene:p-AcK-NFE2L2:CREBBP, EP300 [nucleoplasm] (active unit: p-AcK-NFE2L2:CREBBP, EP300)
The GCLC gene encodes the catalytic subunit of glutamate-cysteine ligase, which produces glutathione from glutamate and cysteine. Glutathione contributes to the antioxidant response by reducing peroxides, detoxifying and exporting xenobiotic agents and acting as a redox buffer reviewed in Lu, 2013). GCLC expression is regulated in part by the binding of acetylated NFE2L2 to the anti-oxidant response element (ARE) in its promoter (Sun et al, 2009; Sekhar et al, 2000; McMahon 2001; Thimmulappa et al, 2002; reviewed in Lu, 2013).
PMID: 12234984, 22995213, 11309284, 10733945, 19273602

19. AcK-NFE2L2, CHD6 and MAFK bind NQO1 gene
Inputs: CHD6 + NQO1 gene + MAFK + p-AcK-NFE2L2:CREBBP, EP300
Outputs: NQO1 gene:p-AcK-NFE2L2:CHD6:MAFK
Location: nucleoplasm
The NQO1 gene encodes an NAD(P)H dehydrogenase quinone 1 enzyme. NQO1 is one of a number of drug metabolism genes upregulated by the NFE2L2:KEAP1 pathway in response to oxidative stress and a chemically diverse group of compounds now known as "phase II inducers" (Rangsamy et al, 2004; Malhotra et al, 2010; reviewed in Baird and Yamamoto, 2000). NFE2L2 binds to the anti-oxidant response element (ARE) as a heterodimer with small MAF proteins like MAFK and upregulates NQO1 expression (Itoh et al, 1997; McMahon et al, 2001; Rangasamy et al, 2004; Malhotra et al, 2010). Binding and transcriptional activation by NFE2L2 at the NQO1 promoter is enhanced by CREBBP or EP300-mediated acetylation of NFE2L2 at 18 sites in the N-terminal Neh1 domain (Sun et al, 2009). NEF2L2 additionally interacts with the ATP-dependent chromatin remodeller CHD6 through the NFE2L2 C-terminal Neh3 domain (Nioi et al, 2005). Whether CHD-mediated ATP hydrolysis contributes to NQO1 gene expression has not been explicitly determined, but RNAi-knockdown of CHD6 expression abrogates basal and induced NQO1 expression in HeLa cells (Nioi et al, 2005).
Where:
  NQO1 gene:p-AcK-NFE2L2:CHD6:MAFK = complex of CHD6, NQO1 gene, MAFK, p-AcK-NFE2L2:CREBBP, EP300
PMID: 15520857, 16314513, 32284348, 11309284, 9240432, 20460467
Follows, from another pathway: CREBBP, EP300 acetylates NFE2L2 (in Nuclear events mediated by NFE2L2); FBXL17 binds BACH1:MAFK (in Regulation of BACH1 activity)
Next: step 20

20. AcK-NFE2L2- dependent NQO1 gene expression
Inputs: NQO1 gene [nucleoplasm]
Outputs: NQO1:FAD dimer [cytosol]
Positive regulators: NQO1 gene:p-AcK-NFE2L2:CHD6:MAFK [nucleoplasm] (active unit: MAFK, p-NFE2L2)
NQO1 (NAD(P)H:Quinone acceptor oxidoreductase type1) catalyzes the two-electron reduction of quinones to hydroquinones (Faig et al, 2000). This reaction bypasses the one electron reduction of these substrates by P450 reductase, which generates reactive oxygen species (ROS) and consequent stress and damage (reviewed in Ross and Siegel, 2021). NQO1 expression is upregulated by NFE2L2, CHD6 and MAFK binding to the antioxidant response element (ARE) in the promoter in response to stimulus by phase II inducers (oxidative and electrophillic stressors) (Itoh et al, 1997; McMahon et al, 2001; Nioi et al, 2005). These inducers activate the NFE2L2-KEAP1 pathway, stabilizing NFE2L2 and allowing it to enter the nucleus to activate expression of target genes (reviewed in Baird and Yamamoto, 2000)
Where:
  NQO1:FAD dimer = complex of 2 FAD(3-), 2 NQO1
PMID: 33774477, 16314513, 11309284, 32284348, 10706635, 9240432

21. NFE2L2 and MAFK bind the HMOX1 gene
Inputs: MAFK + HMOX1 gene + p-NFE2L2
Outputs: HMOX1 gene:p-NFE2L2:MAFK
Location: nucleoplasm
The HMOX1 gene encodes heme oxygenase, which converts free heme into billiverden. HMOX1 activity is cytoprotective, as excess free heme promotes apoptosis (reviewed in Loboda et al, 2016; Waza et al, 2018).
HMOX1 gene expression is regulated in part by the binding of heterodimers of NFE2L2 and small MAF proteins such as MAFK to the antioxidant response element in the promoter (Ishii et al, 2000; reviewed in Baird and Yamamoto, 2020).
Where:
  HMOX1 gene:p-NFE2L2:MAFK = complex of MAFK, HMOX1 gene, p-NFE2L2
PMID: 10821856, 32284348, 27100828, 29693710
Follows, from another pathway: NRF2 translocates into nucleus (in KEAP1-NFE2L2 pathway); FBXL17 binds BACH1:MAFK (in Regulation of BACH1 activity)
Next: step 22

22. NFE2L2-dependent HMOX1 gene expression
Inputs: HMOX1 gene [nucleoplasm]
Outputs: HMOX1 dimer [endoplasmic reticulum membrane]
Positive regulators: HMOX1 gene:p-NFE2L2:MAFK [nucleoplasm] (active unit: p-NFE2L2, MAFK)
Negative regulators: BACH1:MAFK [nucleoplasm]
NFE2L2 (nuclear factor erythroid 2-related factor 2) is a transcription factor that activates transcription of a battery of cytoprotective genes by binding to the ARE (antioxidant response element). It is considered not only as a cytoprotective factor regulating the expression of genes coding for anti-oxidant, anti-inflammatory and detoxifying proteins, but it is also a powerful modulator of species longevity. HMOX1 is one of the genes whose expression it activates (Reichard et al, 2007; Ishii et al, 2002; reviewed in Baird and Yamamoto, 2020).
Where:
  HMOX1 dimer = complex of 2 HMOX1
  BACH1:MAFK = complex of BACH1, MAFK
PMID: 10821856, 32284348, 17942419

23. NFE2L2 binds the GSR gene
Inputs: GSR gene + p-NFE2L2
Outputs: GSR gene:p-NFE2L2
Location: nucleoplasm
GSR encodes glutathione reductase, an enzyme involved in maintaining the redox balance in the cell by catalyzing the reduction of glutathione disulphide (GSSG) to glutathione (GSH). Expression of GSR is regulated in part by the KEAP1-NFE2L2 pathway, and NFE2L2 binds to the anti-oxidant response (ARE) elements in the GSR promoter as demonstrated by chromatin immunoprecipitation (ChIP) studies in mouse (Harvey et al, 2009; Thimmulappa et al, 2002; reviewed in Baird and Yamamoto, 2020).
Where:
  GSR gene:p-NFE2L2 = complex of GSR gene, p-NFE2L2
PMID: 12234984, 19028565, 32284348
Follows, from another pathway: NRF2 translocates into nucleus (in KEAP1-NFE2L2 pathway)
Next: step 24

24. NFE2L2-dependent GSR gene expression
Inputs: GSR gene [nucleoplasm]
Outputs: 2xGSR-2:2xFAD [cytosol]
Positive regulators: GSR gene:p-NFE2L2 [nucleoplasm] (active unit: p-NFE2L2)
Glutathione reductase (GSR) contributes to the redox balance in a cell by catalyzing the reduction of glutathione disulphide (GSSG) to glutathione (GSH). Expression of GSR is regulated in part by the KEAP1:NFE2L2 pathway through anti-oxidant response elements (AREs) in the promoter (Harvey et al, 2009; Thimmulappa et al, 2002; reviewed in Baird and Yamamoto, 2020).
Where:
  2xGSR-2:2xFAD = complex of 2 GSR-2, 2 FAD(3-)
PMID: 12234984, 19028565, 32284348

25. AcK-NFE2L2 binds the SOD3 gene
Inputs: SOD3 gene + MAFK + p-AcK-NFE2L2:CREBBP, EP300
Outputs: NFE2L2 SOD3 gene complex
Location: nucleoplasm
SOD3 is under transcriptional control of NFE2L2 and contains a functional antioxidant response element confirmed by ChIP assay in MCF-10A Cells (Singh et al, 2012, Folz et al, 1994)
Where:
  NFE2L2 SOD3 gene complex = complex of SOD3 gene, MAFK, p-AcK-NFE2L2:CREBBP, EP300
PMID: 7959763, 23027624
Follows, from another pathway: CREBBP, EP300 acetylates NFE2L2 (in Nuclear events mediated by NFE2L2)

26. NFE2L2 dependent SOD3 expression
Inputs: SOD3 gene [nucleoplasm]
Outputs: SOD3 [extracellular region]
Positive regulators: NFE2L2 SOD3 gene complex [nucleoplasm] (active unit: p-AcK-NFE2L2:CREBBP, EP300)
SOD3 is under transcriptional control of NFE2L2 and plays role in antioxidant response in extracellular space (Singh et al, 2012, Folz et al, 1994)
PMID: 7959763, 23027624

27. AcK-NFE2L2 and MAFK bind the GSTA1 gene
Inputs: GSTA1 gene + MAFK + p-AcK-NFE2L2:CREBBP, EP300
Outputs: GSTA1 gene:p-AcK-NFE2L2:MAFK:CREBBP, EP300
Location: nucleoplasm
Phosphorylated, acetylated NFE2L2 binds to the antioxidant response element (ARE) in the promoter of the GSTA1 gene as assessed by electrophoretic mobility shift assay in mouse and stimulates GSTA1 expression (Itoh et al, 1997; Thimmulappa et al, 2002; Sun et al, 2009). GSTA1 protein expressed downstream of the KEAP1:NFE2L2 pathway contributes to the antioxidant response by catalyzing the nucleophilic attack of glutathione on endogenous and exogenous electrophilic compounds (reviewed in Baird and Yamamoto, 2020; Chatterjee et al, 2018).
Where:
  GSTA1 gene:p-AcK-NFE2L2:MAFK:CREBBP, EP300 = complex of GSTA1 gene, MAFK, p-AcK-NFE2L2:CREBBP, EP300
PMID: 12234984, 32284348, 29959055, 9240432, 19273602
Follows, from another pathway: CREBBP, EP300 acetylates NFE2L2 (in Nuclear events mediated by NFE2L2); FBXL17 binds BACH1:MAFK (in Regulation of BACH1 activity)
Next: step 28

28. AcK-NFE2L2-dependent GSTA1 gene expression
Inputs: GSTA1 gene [nucleoplasm]
Outputs: GSTA1 dimer [cytosol]
Positive regulators: GSTA1 gene:p-AcK-NFE2L2:MAFK:CREBBP, EP300 [nucleoplasm] (active unit: p-AcK-NFE2L2:CREBBP, EP300, MAFK)
Gluthathione-S-transferase contributes to the antioxidant response by catalyzing the conjugation of glutathione to a range of endogenous and exogenous compounds, including peroxides and other oxidizing agents (reviewed in Chatterjee et al, 2018; Baird and Yamamoto, 2020). GSTA1 expression is driven in part by the binding of a heterodimer of MAFK and acetylated NFE2L2 to the antioxidant response element (ARE) in the promoter (Itoh et al, 1997; Thimmulappa et al, 2002; Sun et al, 2009).
Where:
  GSTA1 dimer = complex of 2 GSTA1
PMID: 12234984, 32284348, 29959055, 9240432, 19273602

Members (20): ATF4, BACH1, CHD6, CREBBP, EP300, GCLC, GCLM, GSR, GSTA1, GSTA3, HMOX1, MAFK, NFE2L2, NQO1, PRDX1, SLC7A11, SOD3, SRXN1, TXN, TXNRD1